Pathway figure: Emerging anti-inflammatory therapy
Paper: Future therapeutic treatment of COPD: Struggle between oxidants and cytokines. Willem I de Boer, et al. Int J Chron Obstruct Pulmon Dis. 2007 Sep;2(3):205-228. PMC2695202, F2
Automatic matches of the figure's words to Homo sapiens gene names (unchecked): CCL2, CXCL1, HDAC2, CXCR2, CCR2, SLPI

Caption: Emerging anti-inflammatory therapy. The chronic, persistent inflammation and tissue remodeling that ensues in COPD is thought to be responsible for both the symptoms of disease and also the progressive decline in lung function. The loss of airway function appears to be related to the destruction of alveoli resulting in a loss of elasticity linked to increased protease activity in emphysema, and/or obstruction and fibrosis of the (small) airways as a result of inflammation and mucus hypersecretion in chronic bronchitis. Emerging anti-inflammatory therapies under clinical investigation attack this chronic pulmonary inflammation via several strategies. Signaling pathway inhibitors such as PDE4 inhibitors, MAPK p38 inhibitors, NF-κB signaling inhibitors and PI3K inhibitors are in development. Reduction of pleiotropic inflammatory cytokines such as TNFα using monoclonal antibodies that target the ligands, or soluble receptors that bind and inactivate TNFα may also reduce the inflammatory burden in the lung. Targeting chemokines like CCL2 and CXCL8 may reduce the influx of inflammatory cells into the lungs from the circulation by reducing the chemotactic gradient. Inhibition of protease activity in the lung may attenuate lung tissue damage and reduces the numbers of lung neutrophils. Increased HDAC2 expression restores the sensitivity for steroids in the treatment of COPD. Reducing the severity of inflammation and tissue remodeling may improve lung function and slow the progression of COPD.
